Left side:
- ubiquinone-8: CHEBI:61683; formula C49H74O4, charge 0; SMILES COC1=C(OC)C(=O)C(C/C=C(\C)CC/C=C(\C)CC/C=C(\C)CC/C=C(\C)CC/C=C(\C)CC/C=C(\C)CC/C=C(\C)CCC=C(C)C)=C(C)C1=O
- H2 [dihydrogen]: CHEBI:18276; formula H2, charge 0; SMILES [H][H]
- 2 x H(+) [hydron] (inside): CHEBI:15378; formula H, charge 1; SMILES [H+]
Right side:
- ubiquinol-8: CHEBI:61682; formula C49H76O4, charge 0; SMILES COc1c(O)c(C)c(C/C=C(\C)CC/C=C(\C)CC/C=C(\C)CC/C=C(\C)CC/C=C(\C)CC/C=C(\C)CC/C=C(\C)CCC=C(C)C)c(O)c1OC
- 2 x H(+) [hydron] (outside): CHEBI:15378; formula H, charge 1; SMILES [H+]
Reaction SMILES (left to right): COC1=C(OC)C(=O)C(C/C=C(\C)CC/C=C(\C)CC/C=C(\C)CC/C=C(\C)CC/C=C(\C)CC/C=C(\C)CC/C=C(\C)CCC=C(C)C)=C(C)C1=O.[H][H].[H+].[H+]>>COC1=C(O)C(C)=C(C/C=C(\C)CC/C=C(\C)CC/C=C(\C)CC/C=C(\C)CC/C=C(\C)CC/C=C(\C)CC/C=C(\C)CCC=C(C)C)C(O)=C1OC.[H+].[H+]
Status: approved, transport across a membrane, chemically balanced.

These participants make up RHEA:29059: ubiquinone-8 + H2 + 2 H(+)(in) = ubiquinol-8 + 2 H(+)(out)
